CDK11B
Type: protein
Organism: Homo sapiens
Identifier: P21127
Protein name: Cyclin-dependent kinase 11B

Curated causal relations that act on it:
1. CDK11A (Cyclin-dependent kinase 11A) up-regulates CDK11B by phosphorylation at Thr726 (KHEYFREtPLPIDPS).
  Evidence (PMID 21078675; Homo sapiens): Overall, our data indicated that thr-370 is responsible for the autophosphorylation, dimerization, and kinase activity of cdk11(p58)
2. CDK7 (Cyclin-dependent kinase 7) up-regulates the activity of CDK11B by phosphorylation at Thr595 (GSPLKAYtPVVVTLW).
  Evidence (PMID 16327805; Homo sapiens, HeLa cell): We conclude that CDK7 phsphorylates Cdk11, dependent on the conserved Thr219 residue in the CDK11 T loop, and it is therefore likely to be a genuine Cdk11 activating kinase
3. CHEK2 (Serine/threonine-protein kinase Chk2) up-regulates the activity of CDK11B by phosphorylation.
  Evidence (PMID 23178491; Homo sapiens): CHK2 kinase promotes pre-mRNA splicing via phosphorylating CDK11p110 Unexpectedly, CHK2 kinase constitutively phosphorylated CDK11(p110) in a DNA damage-independent manner.